Methylglyoxal degradation in Blochmanniella pennsylvanica (strain BPEN)

Class: Secondary metabolite metabolism

Sub-pathway: (R)-lactate from methylglyoxal
Step 2 of 2: Hydroxyacylglutathione hydrolase, gene gloB (BPEN_230), UniProt Q493H8, EC 3.1.2.6
  an S-(2-hydroxyacyl)glutathione + H2O = a 2-hydroxy carboxylate + glutathione + H(+) [RHEA:21864]
  Cofactors: Zn(2+)
  Evidence for the pathway: by sequence model
